Organism: Homo sapiens
Modification: phosphorylation

Substrates and sites (the sources may list a subunit or partner of the modifying enzyme):
DBNL: Tyr334 [HPRD, KEA, PhosphoNetworks, PhosphoSite, REACH, RLIMS-P, SIGNOR, Sparser, phosphoELM; PMID 14557276, 31377908]; Tyr335 [HPRD, KEA; PMID 14557276]; Tyr343 [HPRD, PhosphoSite, phosphoELM]; Tyr344 [HPRD, KEA, PhosphoNetworks, PhosphoSite, REACH, SIGNOR, Sparser, phosphoELM; PMID 14557276, 31377908]; Tyr345 [HPRD, KEA; PMID 14557276]; Tyr353 [HPRD, PhosphoSite, phosphoELM]
DUSP3: Tyr38 [HPRD, KEA, PhosphoSite; PMID 12447358]; Tyr138 [HPRD, KEA, PhosphoSite, REACH, RLIMS-P, SIGNOR, Sparser, phosphoELM; PMID 12447358, 17158954]
GAB2: Tyr576 [KEA; PMID 11572860]; Tyr614 [HPRD, KEA, PhosphoSite, SIGNOR, phosphoELM; PMID 11572860, 15170389]
LAT: Tyr126 [HPRD, KEA; PMID 11368773]; Tyr127 [HPRD, KEA, PhosphoSite; PMID 11368773]; Tyr131 [HPRD, KEA; PMID 11368773]; Tyr132 [HPRD, KEA, PhosphoSite; PMID 11368773]; Tyr156 [HPRD, KEA, SIGNOR; PMID 11368773]; Tyr161 [HPRD, KEA, REACH, RLIMS-P, SIGNOR, Sparser; PMID 11368773, 23150273, 23758320, 24119664, 27700984, 29915297, 31611699]; Tyr163 [HPRD, PhosphoSite; PMID 11368773]; Tyr168 [HPRD, PhosphoSite; PMID 11368773]; Tyr170 [HPRD, KEA; PMID 11368773]; Tyr171 [HPRD, KEA, PhosphoSite; PMID 11368773]; Tyr190 [HPRD, KEA; PMID 11368773, 15659558]; Tyr191 [HPRD, KEA, PhosphoSite; PMID 11368773, 15659558]; Tyr200 [HPRD, KEA, REACH, SIGNOR, Sparser; PMID 11368773, 22507872, 23758320]; Tyr207 [HPRD, PhosphoSite; PMID 11368773]; Tyr220 [HPRD, KEA, REACH, RLIMS-P, SIGNOR, Sparser; PMID 11368773, 15659558, 18779373, 22507872, 23758320, 27700984, 29915297, 35095913]; Tyr225 [HPRD, KEA; PMID 11368773]; Tyr226 [HPRD, KEA, PhosphoSite; PMID 11368773]; Tyr227 [HPRD, PhosphoSite, phosphoELM; PMID 11368773]; Tyr255 [HPRD, KEA, REACH, RLIMS-P, SIGNOR; PMID 11368773, 23758320, 27700984]; Tyr262 [HPRD, PhosphoSite; PMID 11368773]
LCP2: Tyr113 [HPRD, KEA, PhosphoNetworks, PhosphoSite, RLIMS-P, SIGNOR, phosphoELM; PMID 10660534, 8702662, 9047237, 12817019, 15388330, 8892604, 23758320]; Tyr128 [HPRD, KEA, PhosphoNetworks, PhosphoSite, RLIMS-P, SIGNOR, phosphoELM; PMID 10660534, 8702662, 9047237, 12817019, 15388330, 8892604, 23758320]; Tyr145 [HPRD, KEA, PhosphoNetworks, PhosphoSite, SIGNOR, phosphoELM; PMID 8702662, 12640123, 8892604, 12817019]; Tyr423 [SIGNOR; PMID 8702662]; Tyr426 [PhosphoNetworks, SIGNOR; PMID 8702662]
MAPK14: Tyr323 [KEA, PhosphoSite, SIGNOR, Sparser, dbPTM, phosphoELM; PMID 15735648, 26390817, 32429593]
MUC1: Tyr229 [KEA; PMID 14766232]; Tyr238 [KEA; PMID 14766232]; Tyr247 [KEA; PMID 14766232]; Tyr1203 [SIGNOR; PMID 14766232]; Tyr1229 [HPRD, KEA; PMID 14766232]
SH2B3: Tyr273 [HPRD, KEA, PhosphoSite, SIGNOR, phosphoELM; PMID 9169414]
SHC1: Tyr239 [HPRD, KEA, PhosphoSite; PMID 10482988, 16497976, 17016520, 17389395, 19901323, 20068231, 9388490, 9710204, 10891441, 11075717, 11687594, 15592455, 15688026, 9121430, 9685404, 9927207]; Tyr240 [HPRD, KEA, PhosphoSite; PMID 10482988, 16497976, 17389395, 19901323, 20068231, 9096689, 9388490, 9710204, 11075717, 15592455, 15688026, 9121430, 9685404, 9927207]; Tyr317 [PhosphoSite]; Tyr349 [HPRD, KEA, PhosphoSite, SIGNOR, phosphoELM; PMID 15688026, 16497976, 17016520, 17389395, 19901323, 20068231, 9685404, 10482988, 10891441, 11075717, 11687594, 15592455, 9121430, 9388490, 9710204, 9927207]; Tyr350 [HPRD, KEA, PhosphoNetworks, PhosphoSite, SIGNOR, phosphoELM; PMID 15688026, 16497976, 17389395, 19901323, 20068231, 9685404, 10482988, 11075717, 15592455, 9096689, 9121430, 9388490, 9710204, 9927207]; Tyr427 [HPRD, KEA, PhosphoNetworks, SIGNOR, phosphoELM; PMID 10482988, 10764799, 10816433, 10896916, 10921922, 11075717, 12237775, 16497976, 17016520, 17389395, 18452278, 18578522, 18669648, 19651622, 19664994, 19901323, 20068231, 20230923, 9121430, 9446569, 9710204, 9741627, 12522270, 15592455, 8610109, 8702728, 9685404, 9927207]; Tyr428 [HPRD, PhosphoSite, phosphoELM]
THEMIS: Tyr95 [PhosphoSite]; Tyr174 [PhosphoSite]; Tyr353 [PhosphoSite]; Tyr429 [PhosphoSite]; Tyr540 [PhosphoSite]; Tyr541 [PhosphoSite]
[this protein]: Tyr8 [HPRD, KEA; PMID 10037717]; Tyr12 [HPRD, KEA; PMID 10037717, 10202147, 10318843, 12522270, 15268851, 15292262, 15592455, 16094384, 7961936]; Tyr126 [HPRD, KEA, PhosphoSite, RLIMS-P, SIGNOR, phosphoELM; PMID 7961936]; Tyr185 [KEA; PMID 11270871, 12522270, 15592455, 15659558, 16094384, 7642520, 7961936, 8756661]; Tyr186 [KEA; PMID 11270871, 12522270, 15144186, 15592455, 15659558, 16094384, 7642520, 7961936, 8756661]; Tyr292 [HPRD, KEA, PhosphoSite, RLIMS-P, SIGNOR, phosphoELM; PMID 15144186, 19901323, 7961936, 15592455, 15659558, 16094384, 17192257, 8756661, 9199177]; Tyr315 [HPRD, KEA, PhosphoSite, SIGNOR, phosphoELM; PMID 10037717, 11828374, 12522270, 15592455, 16094384, 7798261]; Tyr319 [HPRD, KEA, PhosphoSite, RLIMS-P, SIGNOR, phosphoELM; PMID 10037717, 10202147, 10318843, 12522270, 15268851, 15292262, 15592455, 16094384, 7961936, 23758320]; Tyr492 [HPRD, KEA, PhosphoSite, RLIMS-P, SIGNOR, phosphoELM; PMID 11270871, 12522270, 15592455, 15659558, 16094384, 17192257, 7642520, 7961936, 8756661, 23874979]; Tyr493 [HPRD, KEA, PhosphoSite, REACH, RLIMS-P, SIGNOR, phosphoELM; PMID 11270871, 12522270, 15144186, 15592455, 15659558, 16094384, 7642520, 7961936, 8756661, 16049944, 20945976, 21829558, 23758320]; Tyr597 [PhosphoSite]; Tyr598 [PhosphoSite]

Enzyme: ZAP70
Protein name: Tyrosine-protein kinase ZAP-70